MNXR158583: HMR 2712

Reaction: (R)-carnitine (MNXM1105737) [side 1] + linolenoylcarnitine (MNXM744586) [side 2] = (R)-carnitine (MNXM1105737) [side 2] + linolenoylcarnitine (MNXM744586) [side 1]
Mass and charge balanced. Transport between compartments.

The same reaction in each source database:
- BiGG HMR_2712 (HMR 2712): L-Carnitine [mitochondrion] + Octadecatrienoylcarnitine [cytosol] = L-Carnitine [cytosol] + Octadecatrienoylcarnitine [mitochondrion]
- BiGG HMR_2857 (HMR 2857): L-Carnitine [endoplasmic reticulum] + Octadecatrienoylcarnitine [cytosol] = L-Carnitine [cytosol] + Octadecatrienoylcarnitine [endoplasmic reticulum]
